A biochemical reaction

[Equation]
L-Cysteate + 2-Oxoglutarate <=> 3-Sulfopyruvate + L-Glutamate

[Compounds]
- L-Glutamate (C00025, C5H9NO4)
- 2-Oxoglutarate (C00026, C5H6O5)
- L-Cysteate (C00506, C3H7NO5S)
- 3-Sulfopyruvate (C05528, C3H4O6S)

[Substrate-product pairs]
- L-Glutamate / 2-Oxoglutarate (RC00006)
- L-Cysteate / 3-Sulfopyruvate (RC00006)

[Pathways]
- Cysteine and methionine metabolism (map00270)
- Metabolic pathways (map01100)

The reaction described above: L-cysteate:2-oxoglutarate aminotransferase
KEGG reaction R02433

[Enzymes]
- aspartate transaminase (EC 2.6.1.1)

[Orthologs]
- aspartate aminotransferase, chloroplastic (ASP5, K00811): Arabidopsis ASP5
- aspartate aminotransferase (aspB, K00812)
- aspartate aminotransferase (aspC, K00813): E. coli aspC
- aspartate aminotransferase (yhdR, K11358)
- aspartate aminotransferase, cytoplasmic (GOT1, AAT2, K14454): human GOT1L1, GOT1; budding yeast AAT2; Arabidopsis ASP4, ASP3, ASP2
- aspartate aminotransferase, mitochondrial (GOT2, K14455): human GOT2; budding yeast AAT1; Arabidopsis ASP1
